Pathway figure: Action for the NO2− in cardiovascular diseases
Paper: New Thoughts in an Old Player: Role of Nitrite in the Treatment of Ischemic Revascularization. Guanghong Jia, et al. Diabetes. 2014 Jan;63(1):39-41. PMC3968435, F1

Caption: Mechanisms of action for the NO2− in cardiovascular diseases. Under normal conditions, NO2− is fairly stable and available from conventional L-arginine/NOS pathway, NO2− therapy, and dietary consumption of NO3−/NO2− leading to salivary NO3− secretion and reduction to NO2− by commensal bacteria. However, during ischemia, low pH, and hypoxia, NO2− is reduced to NO via deoxyhemoglobin, deoxymyoglobin, xanthine oxidoreductase, myoglobin, and aldehyde oxidase. NO induces EC migration, proliferation, and angiogenesis by activating cGMP/PKG, Ras-Raf, and MAPK signaling pathways. NO activates HIF-1 and heme oxygenase 1 pathways to increase VEGF production, which can increase NO in turn by upregulating eNOS activity. NO2− therapy confers substantial benefit to cardiovascular disease. cGMP, cyclic guanosine monophosphate; HIF-1, hypoxia-inducible factor 1; MAPK, mitogen-activated protein kinases; NO3−, nitrate; NO2−, nitrite; PKG, protein kinase G; RBC, red blood cell; ROS, reactive oxygen species; sGC, solube guanylate cyclase.
